Pathway figure: The MLSR reverses autophagic flux impairment of mitochondrial transplantation in attenuating ischemic stroke
Paper: Nature‐Inspired Surface Modification Strategy Reverses the Autophagic Flux Impairment of Mitochondrial Transplantation for Attenuating Ischemic Strokes. Nisha Wang, et al. Adv Sci (Weinh). 2026 May;13(26). PMC13159099, F1
Text mining of the figure suggests these Homo sapiens genes: DYNLL1, MAP1LC3A, RIPK3, MPRIP, UQCRFS1, RIPK1, RALBP1, KRR1

Caption: Schematic illustration of the MLSR reverses autophagic flux impairment of mitochondrial transplantation in attenuating ischemic stroke. We established a novel mitochondrial transplantation platform (MLSR) through the surface modification of exogenous mitochondria, which enabled receptor‑mediated transcytosis across the BBB. Upon internalization in recipient cells, MLSR triggers mitophagy via the PINK1–Parkin signaling pathway for neuroprotection. Meanwhile, resveratrol escapes from lysosomes for ROS clearance and restores mitophagy through inhibiting the RIP1/RIP3 pathway, which maintains positive autophagic flux for suppressing the neuro‐microglial proinflammatory communication
